A KEGG ortholog group

[Reactions catalysed]
ent-Isokaurene + Oxygen + [Reduced NADPH---hemoprotein reductase] <=> ent-2alpha-Hydroxyisokaurene + H2O + [Oxidized NADPH---hemoprotein reductase] (R09861)
ent-2alpha-Hydroxyisokaurene + Oxygen + [Reduced NADPH---hemoprotein reductase] <=> ent-2alpha,3alpha-Dihydroxyisokaurene + H2O + [Oxidized NADPH---hemoprotein reductase] (R11978)

[Pathways]
Diterpenoid biosynthesis (map00904)
Biosynthesis of secondary metabolites (map01110)

[Functional classification]
KEGG Orthology (KO) > Brite Hierarchies > Protein families: metabolism > Cytochrome P450
Enzymes > 1. Oxidoreductases > 1.14  Acting on paired donors, with incorporation or reduction of molecular oxygen > 1.14.14  With reduced flavin or flavoprotein as one donor, and incorporation of one atom of oxygen into the other donor > 1.14.14.76  ent-isokaurene C2/C3-hydroxylase
Cytochrome P450 > Cytochrome P450, plant type > CYP71 family

The ortholog described above: ent-isokaurene hydroxylase
KEGG ortholog K16083
Symbol: CYP71Z6
EC: 1.14.14.76

[Genes in model organisms]
Oryza sativa japonica (Japanese rice): CYP71Z6

[Cross-references]
GO: 0036201

[References]
Wu Y et al. Parsing a multifunctional biosynthetic gene cluster from rice: Biochemical characterization of CYP71Z6 & 7. FEBS Lett 585:3446-51 (2011) doi:10.1016/j.febslet.2011.09.038
